Reaction: 24 CMP + Isotetradecanoyllipoteichoic acid (n=24), linked, unsubstituted = Diglucosyl-1,2 diisotetradecanoylglycerol + 24 CDP-glycerol
Not balanced or not checked.
Compounds:
- CMP (MNXM1103302; chebi:60377), C9H12N3O8P, charge -2, SMILES NC1=NC(=O)N([C@@H]2O[C@H](COP(=O)([O-])[O-])[C@@H](O)[C@H]2O)C=C1
- Isotetradecanoyllipoteichoic acid (n=24), linked, unsubstituted (MNXM5797; seedM:cpd15751)
- Diglucosyl-1,2 diisotetradecanoylglycerol (MNXM6245; seedM:cpd15733)
- CDP-glycerol (MNXM740148; chebi:58311), C12H19N3O13P2, charge -2, SMILES NC1=NC(=O)N([C@@H]2O[C@H](COP(=O)([O-])OP(=O)([O-])OC[C@H](O)CO)[C@@H](O)[C@H]2O)C=C1

The same reaction in each source database:
- ModelSEED: 24 CDPglycerol + Diglucosyl-1,2 diisotetradecanoylglycerol = 24 CMP + 24 H+ + Isotetradecanoyllipoteichoic acid (n=24), linked, unsubstituted

Names: isotetradecanoyl-lipoteichoic acid synthesis (n=24), linked, unsubstituted; teichoic acid poly(glycerol phosphate) polymerase
EC numbers: 2.7.8.12 (teichoic acid poly(glycerol phosphate) polymerase)
Source identifiers: ModelSEED rxn10294
MetaNetX MNXR136290
